A KEGG ortholog group

Functional classification
KEGG Orthology (KO) > Brite Hierarchies > Protein families: signaling and cellular processes > CD molecules
KEGG Orthology (KO) > Brite Hierarchies > Protein families: signaling and cellular processes > Lectins
CD molecules > Proteins
Lectins > I-type lectins (Siglecs)

This ortholog is sialic acid binding Ig-like lectin 5.
KEGG ortholog K06549
Symbol: SIGLEC5, CD170

Genes in model organisms
Homo sapiens (human): SIGLEC5
Mus musculus (house mouse): Siglecf
Rattus norvegicus (rat): Siglecf
Danio rerio (zebrafish): si:dkey-24p1.7

References
Cornish AL et al. Characterization of siglec-5, a novel glycoprotein expressed on myeloid cells related to CD33. Blood 92:2123-32 (1998) PMID:9731071
Zhuravleva MA et al. Structural implications of Siglec-5-mediated sialoglycan recognition. J Mol Biol 375:437-47 (2008) PMID:18022638
